4-propyl-L-proline (cpd24079) in ModelSEED biochemistry

formula C8H15NO2, charge 0, mass 157.0; SMILES CCC[C@H]1C[NH2+][C@H](C(=O)[O-])C1; InChIKey DQHUOKOFSXEEAW-RQJHMYQMSA-N

MetaCyc CPD-13894

Formed in:
- PPi + (4-propyl-L-prolyl)adenylate => ATP + H+ + 4-propyl-L-proline (rxn57329)
- Reduced-Factor-F420 + (2S)-4-propyl-2,3-dihydro-1H-pyrrole-2-carboxylate <=> 4-propyl-L-proline + Oxidized-Factor-F420 (rxn57985)
Consumed in:
- 4-propyl-L-proline + methylthiolincosamide <=> H2O + N-demethyllincomycin (rxn23200)
- 4-propyl-L-proline => 1,2,3,6-tetradehydro-propylproline (rxn23209)